Left side:
- a globoside Gb4Cer [N-acetyl-β-D-galactosaminyl-(1→3)-α-D-galactosyl-(1→4)-β-D-galactosyl-(1→4)-β-D-glucosyl-(1↔1')-ceramide]: CHEBI:88167; formula C30H50N2O23R2, charge 0; SMILES *C(=O)N[C@@H](CO[C@@H]1O[C@H](CO)[C@@H](O[C@@H]2O[C@H](CO)[C@H](O[C@H]3O[C@H](CO)[C@H](O)[C@H](O[C@@H]4O[C@H](CO)[C@H](O)[C@H](O)[C@H]4NC(C)=O)[C@H]3O)[C@H](O)[C@H]2O)[C@H](O)[C@H]1O)[C@@H](*)O
- H2O [water]: CHEBI:15377; formula H2O, charge 0; SMILES O
Right side:
- a globoside Gb3Cer [α-D-galactosyl-(1→4)-β-D-galactosyl-(1→4)-β-D-glucosyl-(1↔1)-ceramide]: CHEBI:88154; formula C22H37NO18R2, charge 0; SMILES *C(=O)N[C@@H](CO[C@@H]1O[C@H](CO)[C@@H](O[C@@H]2O[C@H](CO)[C@H](O[C@H]3O[C@H](CO)[C@H](O)[C@H](O)[C@H]3O)[C@H](O)[C@H]2O)[C@H](O)[C@H]1O)[C@@H](*)O
- N-acetyl-beta-D-galactosamine [N-acetyl-β-D-galactosamine]: CHEBI:28497; formula C8H15NO6, charge 0; SMILES CC(=O)N[C@@H]1[C@@H](O)[C@@H](O)[C@@H](CO)O[C@H]1O
Reaction SMILES (left to right): *C(=O)N[C@@H](CO[C@@H]1O[C@H](CO)[C@@H](O[C@@H]2O[C@H](CO)[C@H](O[C@H]3O[C@H](CO)[C@H](O)[C@H](O[C@@H]4O[C@H](CO)[C@H](O)[C@H](O)[C@H]4NC(C)=O)[C@H]3O)[C@H](O)[C@H]2O)[C@H](O)[C@H]1O)[C@@H](*)O.[H]O[H]>>*C(=O)N[C@@H](CO[C@@H]1O[C@H](CO)[C@@H](O[C@@H]2O[C@H](CO)[C@H](O[C@H]3O[C@H](CO)[C@H](O)[C@H](O)[C@H]3O)[C@H](O)[C@H]2O)[C@H](O)[C@H]1O)[C@@H](*)O.CC(=O)N[C@@H]1[C@@H](O)[C@@H](O)[C@@H](CO)O[C@H]1O
Status: approved, chemically balanced.

Enzymes curated in Swiss-Prot (10 proteins, 7 organisms):
- Homo sapiens (Human): HEXA, Beta-hexosaminidase subunit alpha (P06865; physiological direction left-to-right; experimental; PMID:4346630); HEXB, Beta-hexosaminidase subunit beta (P07686; physiological direction left-to-right; experimental; PMID:2147031, PMID:4346630)
- Bos taurus (Bovine): HEXA, Beta-hexosaminidase subunit alpha (Q0V8R6; physiological direction left-to-right; by similarity)
- Felis catus (Cat) (Felis silvestris catus): HEXB, Beta-hexosaminidase subunit beta (P49614; physiological direction left-to-right; by similarity)
- Mus musculus (Mouse): Hexb, Beta-hexosaminidase subunit beta (P20060; physiological direction left-to-right; by similarity); Hexa, Beta-hexosaminidase subunit alpha (P29416; physiological direction left-to-right; by similarity)
- Pongo abelii (Sumatran orangutan) (Pongo pygmaeus abelii): HEXA, Beta-hexosaminidase subunit alpha (Q5RC84; physiological direction left-to-right; by similarity)
- Rattus norvegicus (Rat): Hexa, Beta-hexosaminidase subunit alpha (Q641X3; physiological direction left-to-right; by similarity); Hexb, Beta-hexosaminidase subunit beta (Q6AXR4; physiological direction left-to-right; by similarity)
- Sus scrofa (Pig): HEXB, Beta-hexosaminidase subunit beta (Q29548; physiological direction left-to-right; by similarity)

Literature: PMID:2147031

These participants make up RHEA:48040: a globoside Gb4Cer + H2O = a globoside Gb3Cer + N-acetyl-beta-D-galactosamine
General form of 1 reaction(s):
- a globoside Gb4Cer (d18:1(4E)) + H2O = a globoside Gb3Cer (d18:1(4E)) + N-acetyl-beta-D-galactosamine (RHEA:48036)
